Pathways regulating senescence-mediated arrest
Senescence and aging: Causes, consequences, and therapeutic avenues. Domhnall McHugh, et al. J Cell Biol. 2018 Jan 2;217(1):65-77. PMC5748990, F2

Pathways regulating senescence-mediated arrest. The senescence growth arrest is regulated through two main pathways, p16INK4a/Rb and p53/p21CIP1, both which converge on repression of CDK4/6. The INK4A/ARF locus is normally silenced by Polycomb repressive complexes (PRCs) and becomes activated during senescence. The p53/p21CIP1pathway is activated downstream of the DNA damage response (DDR) from repair-resistant DNA segments with chromatin alterations reinforcing senescence (DNA-SCARS).

Possible Homo sapiens genes, matched automatically to the figure's text: MDM2, CDK6, CDK4
